Organism: Homo sapiens
Assembly: Heterotrimer.

Components:
LAMA5 (Laminin subunit alpha-5, UniProt O15230), 1 copy
LAMB2 (Laminin subunit beta-2, UniProt P55268), 1 copy
LAMC2 (Laminin subunit gamma-2, UniProt Q13753), 1 copy

Reactome: R-HSA-2328153
Evidence: biological system reconstruction evidence based on inference from background scientific knowledge used in manual assertion (ECO:0005547)
References: PMID 17453709

Complex: Laminin-522 complex
Complex Portal accession: CPX-1783
Also called: LM-522

Major component of basment membranes which binds to cells via a high affinity, cell-surface receptor. Role in the attachment, migration and organization of cells into tissues during embryonic development by interacting with other extracellular matrix components.

Properties: Complex glycoprotein, consisting of three different polypeptide chains (alpha, beta, gamma), which are bound to each other by disulfide bonds into a cross-shaped molecule comprising one long and three short arms with globules at each end.

Gene Ontology: extracellular matrix structural constituent (GO:0005201); regulation of cell migration (GO:0030334); regulation of embryonic development (GO:0045995); regulation of cell adhesion (GO:0030155); laminin-14 complex (GO:1990339)